MNXR133223: quinine 3-monooxygenase

Reaction: testosterone (MNXM1363892) + H(+) (MNXM1) + O2 (MNXM735438) + NADPH (MNXM738702) = 15beta-Hydroxytestosterone (MNXM165540) + NADP(+) (MNXM5) + H2O (WATER)
Mass and charge balanced.
Compounds:
- testosterone (MNXM1363892; chebi:17347), C19H28O2, charge 0, SMILES C[C@]12CC[C@H]3[C@@H](CCC4=CC(=O)CC[C@@]43C)[C@@H]1CC[C@@H]2O
- H(+) (MNXM1; mnx:PROTON), H, charge 1, SMILES [H+]
- O2 (MNXM735438; chebi:15379), O2, charge 0, SMILES O=O
- NADPH (MNXM738702; chebi:57783), C21H26N7O17P3, charge -4, SMILES NC(=O)C1=CN([C@@H]2O[C@H](COP(=O)([O-])OP(=O)([O-])OC[C@H]3O[C@@H](N4C=NC5=C4N=CN=C5N)[C@H](OP(=O)([O-])[O-])[C@@H]3O)[C@@H](O)[C@H]2O)C=CC1
- 15beta-Hydroxytestosterone (MNXM165540; sabiorkM:21119), C19H28O3, charge 0, SMILES C[C@]12CC[C@H]3[C@@H](CCC4=CC(=O)CC[C@@]43C)[C@@H]1[C@H](O)C[C@@H]2O
- NADP(+) (MNXM5; chebi:58349), C21H25N7O17P3, charge -3, SMILES NC(=O)C1=CC=C[N+]([C@@H]2O[C@H](COP(=O)([O-])OP(=O)([O-])OC[C@H]3O[C@@H](N4C=NC5=C4N=CN=C5N)[C@H](OP(=O)([O-])[O-])[C@@H]3O)[C@@H](O)[C@H]2O)=C1
- H2O (WATER; mnx:WATER), H2O, charge 0, SMILES [H]O[H]
EC numbers: 1.14.14.55 (quinine 3-monooxygenase)

The same reaction in each source database:
- SABIO-RK 7143: H+ + NADPH + O2 + Testosterone = H2O + NADP+ + 15beta-Hydroxytestosterone
